Regulon: Cg1053 regulon
Species: Corynebacterium kroppenstedtii DSM 44385
Database: RegPrecise 3
Biological process: Multidrug resistance
Regulator family: TetR
Regulog: Cg1053 - Corynebacteriaceae
Regulator type: Transcription factor
Regulation mode: activator
Size: 2 genes in 1 operons
Method: comparative genomics reconstruction; positions are relative to the first gene's start codon

Regulated operons:
Operon cg1054-cg1053
  Site: CTGCCTATTTCTTGCTA at -32 (score 4.8)
  cg1054 (ckrop_0536): Predicted drug exporter
  cg1053 (ckrop_0535): Predicted drug resistance transcriptional regulator, TetR family
